Innate immune modulation of CTL response to LCMV through MyD88 signaling
Lymphocytoid Choriomeningitis Virus Activates Plasmacytoid Dendritic Cells and Induces a Cytotoxic T-Cell Response via MyD88 . Andreas Jung, et al. J Virol. 2008 Jan;82(1):196-206. PMC2224366, F9

Innate immune modulation of CTL response to LCMV through MyD88 signaling. MyD88 mediates recognition of LCMV by TLR7/TLR9 and possibly other, unknown receptors via pDCs. Type I IFNs produced by infected pDCs result in activation and clonal expansion of virus-specific CTLs. In an alternative pathway, CTLs are activated by proinflammatory cytokines in an MyD88-dependent manner. Activated CTLs mount effector functions that finally contribute to virus elimination.

Automatic matches of the figure's words to Homo sapiens gene names (unchecked): MYD88, PDC, TLR7, TLR9
